LINC01283 (Homo sapiens): relations recorded in Comparative Toxicogenomics Database

LINC01283 is affected by S-(1,2-dichlorovinyl)-L-cysteine [PMID 35811015]; lipopolysaccharide [PMID 35811015].